TRNA-queuosine biosynthesis in Staphylococcus saprophyticus subsp. saprophyticus (strain ATCC 15305 / DSM 20229 / NCIMB 8711 / NCTC 7292 / S-41)

Class: tRNA modification

Member: S-adenosylmethionine:tRNA ribosyltransferase-isomerase, gene queA (SSP1119), UniProt Q49Y78, EC 2.4.99.17
  7-aminomethyl-7-carbaguanosine(34) in tRNA + S-adenosyl-L-methionine = epoxyqueuosine(34) in tRNA + adenine + L-methionine + 2 H(+) [RHEA:32155]
  Location: Cytoplasm
  Evidence for the pathway: by sequence model
Member: NADPH-dependent 7-cyano-7-deazaguanine reductase, gene queF (SSP1989), UniProt Q49VS6, EC 1.7.1.13
  7-aminomethyl-7-carbaguanine + 2 NADP(+) = 7-cyano-7-carbaguanine + 2 NADPH + 3 H(+) [RHEA:13409]
  Location: Cytoplasm
  Function: Catalyzes the NADPH-dependent reduction of 7-cyano-7-deazaguanine (preQ0) to 7-aminomethyl-7-deazaguanine (preQ1).
  Evidence for the pathway: by sequence model
